Cct5 (MGI:MGI:107185)
Organism: Mus musculus
Type: Gene Ontology causal activity model

Annotated activities:
- Cct5 acts causally upstream of or within binding of sperm to zona pellucida [PMID 21880732]
- Cct5 has protein binding; input Spmap2 [PMID 10747865]
Other statements:
- Cct5 (located in cell body (part of sperm)) [PMID 21880732]
- Cct5 (located in centrosome) [GO_REF:0000008]
- Cct5 (part of chaperonin-containing T-complex) [PMID 7953530]
- PR:000035458 (part of zona pellucida receptor complex) [PMID 21880732]